D-serine(out) + L-alanine(in) + Na(+)(out) = D-serine(in) + L-alanine(out) + Na(+)(in)
Rhea reaction RHEA:84323

Left side:
- D-serine [D-serine zwitterion] (outside): CHEBI:35247; formula C3H7NO3, charge 0; SMILES [NH3+][C@H](CO)C(=O)[O-]
- L-alanine [L-alanine zwitterion] (inside): CHEBI:57972; formula C3H7NO2, charge 0; SMILES C[C@H]([NH3+])C(=O)[O-]
- Na(+) [sodium(1+)] (outside): CHEBI:29101; formula Na, charge 1; SMILES [Na+]
Right side:
- D-serine [D-serine zwitterion] (inside): CHEBI:35247; formula C3H7NO3, charge 0; SMILES [NH3+][C@H](CO)C(=O)[O-]
- L-alanine [L-alanine zwitterion] (outside): CHEBI:57972; formula C3H7NO2, charge 0; SMILES C[C@H]([NH3+])C(=O)[O-]
- Na(+) [sodium(1+)] (inside): CHEBI:29101; formula Na, charge 1; SMILES [Na+]
Reaction SMILES (left to right): [NH3+][C@H](CO)C(=O)[O-].C[C@H]([NH3+])C(=O)[O-].[Na+]>>[NH3+][C@H](CO)C(=O)[O-].C[C@H]([NH3+])C(=O)[O-].[Na+]
Status: approved, transport across a membrane, chemically balanced.

Enzymes curated in Swiss-Prot (3 proteins, 3 organisms):
- Homo sapiens (Human): SLC1A4, Neutral amino acid transporter A (P43007; experimental; PMID:27272177)
- Bos taurus (Bovine): SLC1A4, Neutral amino acid transporter A (A2VDL4; by similarity)
- Mus musculus (Mouse): Slc1a4, Neutral amino acid transporter A (O35874; by similarity)

Literature: PMID:11864625, PMID:27272177
